Pathway figure: How energy and chemistry converge for a fossil-free future
Paper: How energy and chemistry converge for a fossil-free future. Jan Mertens, et al. iScience. 2025 Nov 21;28(11). PMC12613053, F3

Caption: Comparison of two pathways for integrating biomass-derived carbon into the chemical industry: the left pathway illustrates decentralized biomethane production via anaerobic digestion (1G) and/or pyro-hydrothermal gasification (2G), with subsequent injection into the gas grid and transport of biogenic CO2 via a future CO2 grid to chemical plantsThe right pathway shows centralized biomass-to-chemicals conversion, where biomass is transported to chemical plants for on-site processing
